Bundle_sheath, seedling
Zea mays, GreenCells

Tissue: seedling

Published markers (5):
- Zm00001d000316:  -; https://doi.org/10.1016/j.cell.2021.04.014
- Zm00001d004894:  -; https://doi.org/10.1016/j.cell.2021.04.014
- Zm00001d031253:  -; https://doi.org/10.1016/j.cell.2021.04.014
- Zm00001d033267:  -; https://doi.org/10.1016/j.cell.2021.04.014
- Zm00001d052595:  -; https://doi.org/10.1016/j.cell.2021.04.014
